Relations of Homo sapiens MIR4682 in Comparative Toxicogenomics Database, through Pathway Commons

MIR4682 is affected by chromium(6+) [PMID 35101437].